Possible Homo sapiens genes, matched automatically to the figure's text: FGF2, MMP12, CD40LG, MUC5B, TLR3, HSPB2, SMPD1
Possible Mus musculus genes, matched automatically to the figure's text: Fgf2, Mmp12, Cd40lg, hl, Muc5b, Vegfc, Tlr3, Hspb2, Smpd1

Caption: IPA analysis: (Panel a) Top Network Cell Death and Survival, Inflammatory Response, Cancer. (Panel b) Upstream regulation: evidence of the activation of IL1B pathway. IL1B predicted to be activated (z-score 2.368) p-value = 1.84E-01: 6 out of 6 genes have expression direction consistent with activation of IL1B.
Paper: Sepsis in preterm infants causes alterations in mucosal gene expression and microbiota profiles compared to non-septic twins. María Cernada, et al. Sci Rep. 2016;6:25497. PMC4867619, F3
Pathway figure: IPA analysis: (Panel a) Top Network Cell Death and Survival, Inflammatory Response, Cancer
